Calcium
Apis mellifera, Comparative Toxicogenomics Database, MeSH D002118

Interactions in context:
- [beta-cyclocitral results in increased activity of HSTRPA protein] which results in increased uptake of Calcium (PMID 29445768)
- [beta-thujone results in increased activity of HSTRPA protein] which results in increased uptake of Calcium (PMID 29445768)
- [Camphor results in increased activity of HSTRPA protein] which results in increased uptake of Calcium (PMID 29445768)
- [caryophyllene results in increased activity of HSTRPA protein] which results in increased uptake of Calcium (PMID 29445768)
- [cinnamaldehyde results in increased activity of HSTRPA protein] which results in increased uptake of Calcium (PMID 29445768)
- [citronellal results in increased activity of HSTRPA protein] which results in increased uptake of Calcium (PMID 29445768)
- [citronellol results in increased activity of HSTRPA protein] which results in increased uptake of Calcium (PMID 29445768)
- [decanoic acid results in increased activity of HSTRPA protein] which results in increased uptake of Calcium (PMID 29445768)
- [diallyl disulfide results in increased activity of HSTRPA protein] which results in increased uptake of Calcium (PMID 29445768)
- [ethohexadiol results in increased activity of HSTRPA protein] which results in increased uptake of Calcium (PMID 29445768)
- [Eugenol results in increased activity of HSTRPA protein] which results in increased uptake of Calcium (PMID 29445768)
- [geraniol results in increased activity of HSTRPA protein] which results in increased uptake of Calcium (PMID 29445768)
- [geranylacetone results in increased activity of HSTRPA protein] which results in increased uptake of Calcium (PMID 29445768)
- [isoborneol results in increased activity of HSTRPA protein] which results in increased uptake of Calcium (PMID 29445768)
- [lauric acid results in increased activity of HSTRPA protein] which results in increased uptake of Calcium (PMID 29445768)
- [methyl jasmonate results in increased activity of HSTRPA protein] which results in increased uptake of Calcium (PMID 29445768)
- [myrtenal results in increased activity of HSTRPA protein] which results in increased uptake of Calcium (PMID 29445768)
- [nerolidol results in increased activity of HSTRPA protein] which results in increased uptake of Calcium (PMID 29445768)
- [octanoic acid results in increased activity of HSTRPA protein] which results in increased uptake of Calcium (PMID 29445768)
- [pelargonic acid results in increased activity of HSTRPA protein] which results in increased uptake of Calcium (PMID 29445768)
- [undecanoic acid results in increased activity of HSTRPA protein] which results in increased uptake of Calcium (PMID 29445768)
